Ybx1: innate immunity interactions
Curated in InnateDB. Organism: Mus musculus.

Eed interacts with Ybx1 (physical association). coimmunoprecipitation, stem cell, embryo, PMID 24457600; affinity chromatography technology, PMID 24457600
Tet2 interacts with Ybx1 (physical association). coimmunoprecipitation, dendritic cell, bone marrow, PMID 26287468